One subsystem of Sco-GEM, a genome-scale metabolic model of Streptomyces coelicolor A3(2): 1 reaction and 1 gene.
The model file names no subsystems; reactions are grouped by the subsystem or pathway that their identifiers have in BiGG, VMH, KEGG or MetaCyc, so a group may be only a fragment of its pathway.

1. S-hydroxymethyl-glutathione dehydrogenase;NAD- and glutathione-dependent formaldehyde dehydrogenase;hydroxymethylglutathione dehydrogenase (NADPH), EC 1.1.1.284
   S-(hydroxymethyl)glutathione + NADP+ => S-formylglutathione + H+ + NADPH  (cytoplasm)
   Genes: SCO1705

Subsystem: formaldehyde oxidation II (glutathione-dependent)